Organisms with evidence: Oryza sativa, Arabidopsis thaliana
Source: PlantCyc 17.0

Reactions in order:
1. geranyl pyrophosphate + 7 3-methylbut-3-en-1-yl pyrophosphate => all-trans-nonaprenyl pyrophosphate + 7 pyrophosphate (EC 2.5.1.84)
   enzyme: solanesyl diphosphate synthase [Arabidopsis thaliana], encoded by SPS1 (AT1G78510); located in endoplasmic reticulum; evidence: PMID 12437513, 15653808, 15784989. Note: The Arabidopsis thaliana SPS1 gene was shown to encode a protein with polyprenyl diphosphate synthase activity [PMID 12437513, 15653808]. This was assessed both by phenotypical complementation of the Schizosaccharomyces pombe mutant strain Δdps1 and Δdls1 (note that the recombinant protein was a 45-aminoacid mitochondrial targeting signal from Ppt1, which is known to be located in the mitochondria) and the purification and assay of a recombinant form of the protein. In the latter experiment, it was shown that the enzyme can use FPP or GGPP as substrate and catalyzes the formation of a variety of polyprenyl diphosphate products ranging from C25 (geranylgeranyl pyrophosphate) to C45 (all-trans-nonaprenyl diphosphate) (SPP) but the majority is released as SPP especially when GGPP is used as the substrate. Further enzyme characterization demonstrated that GGPP is preferred as a substrate over FPP. Arabidopsis thaliana possesses two isozymes that catalyze the same reaction. SPS2 supplies the precursor of the plastoquinone side-chain, while SPS1 contributes to the biosynthesis of the ubiquinone side-chain.
   enzyme: solanesyl pyrophosphate synthase [Arabidopsis thaliana], encoded by SPS2 (AT1G17050); located in chloroplast; evidence: PMID 15653808, 12437513, 15784989. Note: The Arabidopsis thaliana SPS2 gene was shown to encode a protein with polyprenyl diphosphate synthase activity. This was assessed by phenotypical complementation of the Schizosaccharomyces pombe mutant strains Δdps1 and Δdls1 (note that the recombinant protein was a 45-aminoacid mitochondrial targeting signal from Ppt1, which is known to be located in the mitochondria) and the purification and assay of a recombinant form of the protein. Arabidopsis thaliana possesses two isozymes that catalyze the same reaction. SPS2 supplies the precursor of the plastoquinone side-chain, while SPS1 contributes to the biosynthesis of the ubiquinone side-chain. Characterization of the enzyme in vitro shows that SPS2 can use FPP or GGPP as substrates and catalyzes the formation of a variety of polyprenyl diphosphate products ranging from C25 (geranylgeranyl pyrophosphate) to C45 (all-trans-nonaprenyl diphosphate) (SPP) but the majority is released as SPP, especially when GGPP is used as the substrate. GGPP is the preferred substrate over FPP for SPS2 and SPS1

Genes (2): SPS1, SPS2

Pathway name: nonaprenyl pyrophosphate biosynthesis I

Identifier: PWY-5805
Pathway class: All-trans Polyprenyl Diphosphate Biosynthesis
Part of: superpathway of plastoquinol biosynthesis
Linked pathways: geranyl pyrophosphate -> geranyl pyrophosphate biosynthesis
References: PMID 15024605, 7022156

Summary:
Summary from MetaCyc: Isoprenoids are among the most diverse and widely distributed natural compounds. They include both essential products (sterols, quinones, prenylated proteins, chlorophylls) and secondary metabolites (plant terpenoids and hormones) [PMID 15024605]. In this pathway geranyl diphosphate and multiple units of isopentenyl diphosphate (IPP) undergo a series of polymerizations to form a polyisoprenoid chain of nine units, known as all-trans-nonaprenyl diphosphate or solanesyl diphosphate. The sequential addition of isoprenyl units to geranyl diphosphate is performed by polyprenyl diphosphate synthase enzymes such as the Rhodobacter capsulatus enzyme solanesyl diphosphate synthase. Isoprenoid units are added to a maximal length that is determined by the specific enzyme. Most organisms generate polyprenyl chains of predominantly one length. Once completed, the polyprenyl chain is incorporated into other molecules, such as quinones. On the other hand, the enzyme that attaches the polyprenyl chain to the quinone precursor molecule does not have a preference towards a particular length. Thus, the length of the polyprenyl chain in the mature quinone molecule is determined by the predominant polyprenyl diphosphate synthase enzyme of the organism. Quinones with nine isoprenyl units in the side chains are very common. They are the predominant form of plastoquinones, found in green plants and cyanobacteria, and are the major quinones in some large Gram-negative and Gram-positive genera, including the Pseudomonads and the Streptococci. For a review detailing the distribution of polyprenyl chain length in different bacteria, see [PMID 7022156]. Nine-isoprenyl quinones are also found in many animals, including the rat.
